tribromoethanol
Rattus norvegicus, Comparative Toxicogenomics Database, MeSH C062527

Tribromoethanol results in decreased expression of mRNA:
- Tnf (PMID 15207037)

Interactions in context:
- [tribromoethanol co-treated with Ozone] results in decreased expression of IL1B mRNA (PMID 15207037)
- Ozone inhibits the reaction [tribromoethanol results in decreased expression of TNF mRNA] (PMID 15207037)
